Organism: Mus musculus
Source: CORUM 5.0

Subunits:
- Adrb2
- Kcnj3
- Kcnj5

Complex: Adrb2-Kcnj3-Kcnj5 complex